FRE6 (SGD:S000003974)
Organism: Saccharomyces cerevisiae S288C
Type: Gene Ontology causal activity model

Annotated activities:
- FRE6 has ferric-chelate reductase activity [sequence alignment: PMID 9726978]
- FRE6 acts in copper ion import [genetic interaction: PMID 17553781]
Other statements:
- FRE6 (located in fungal-type vacuole membrane) [direct assay: PMID 17681937]
- FRE6 (located in fungal-type vacuole) [high throughput direct assay: PMID 14562095]